EC 3.4.13.4: Xaa-Arg dipeptidase (BRENDA)
Reaction: preferential hydrolysis of Xaa-/-Arg, Xaa-/-Lys or Xaa-/-ornithine dipeptides
Class: Hydrolases > Acting on peptide bonds (peptidases) > Dipeptidases
Synonyms: aminoacyl-lysine dipeptidase, aminoacyllysine dipeptidase, N2-(4-amino-butyryl)-L-lysine hydrolase, Nalpha-(gamma-aminobutyryl)-lysine hydrolase
KEGG pathways: beta-Alanine metabolism

Protein:
- Sus scrofa, Oryctolagus cuniculus, Rattus norvegicus [Kumon 1976, Wilk 2004]

Natural substrates and products:
- aminoacyl-L-lysine + H2O -> ?; Sus scrofa [Kumon 1976]

Substrates and products:
- no hydrolysis of: Nepsilon-(gamma-aminobutyryl)-Lys, dipeptides in which the N-alpha-amino group is blocked, dipeptides in which the C-terminus is blocked; Sus scrofa [Wilk 2004]
- aminoacyl-L-arginine + H2O => L-arginine + acylamine; Sus scrofa [Kumon 1976]
- aminoacyl-L-lysine + H2O => L-lysine + acylamine; Sus scrofa [Kumon 1976]
- aminoacyl-L-ornithine + H2O => L-ornithine + acylamine; Sus scrofa [Kumon 1976]
- Nalpha-(gamma-aminobutryryl)-Arg + H2O -> 4-aminobutyrate + Arg; Sus scrofa [Wilk 2004]
- Nalpha-(gamma-aminobutryryl)-Lys + H2O -> 4-aminobutyrate + Lys; Sus scrofa [Kumon 1976, Wilk 2004]

Metals and ions:
- Ca2+ (activation); Sus scrofa [Kumon 1976]
- Mg2+ (activation); Sus scrofa [Kumon 1976]
- Mn2+ (activation); Sus scrofa [Kumon 1976]

Inhibitors (-):
- 1,10-phenanthroline; Sus scrofa [Kumon 1976]
- aliphatic amino acids; Sus scrofa [Kumon 1976]
- Cd2+; Sus scrofa [Kumon 1976]
- Cu2+; Sus scrofa [Kumon 1976]
- Hg2+; Sus scrofa [Kumon 1976]
- p-chloromercuribenzoate; Sus scrofa [Kumon 1976]
- phosphate; Sus scrofa [Kumon 1976]
- Zn2+; Sus scrofa [Kumon 1976]

KM:
- 9.8 mM for N2-(4-aminobutyryl)-L-lysine; Sus scrofa [Kumon 1976]

Specific activity:
- 0.8 µmol/min/mg; Sus scrofa [Kumon 1976]

Source tissue:
- kidney; Oryctolagus cuniculus [Wilk 2004]
- kidney (hog); Sus scrofa [Wilk 2004]
- skeletal muscle; Rattus norvegicus [Wilk 2004]

pH optimum:
- 6.1-6.8 (N2-(4-aminobutyryl)-L-lysine); Sus scrofa [Kumon 1976]

Storage:
- 4°C, 1 week; Sus scrofa [Kumon 1976]

Names used:
- Nalpha-(gamma-aminobutyryl)-lysine hydrolase; Rattus norvegicus, Sus scrofa, Oryctolagus cuniculus [Wilk 2004]

References:
[Kumon 1976] Kumon, A.; Matsuoka, Y.; Nakajima, T.; Sano, I. A peptidase that hydrolyzes N alpha (gamma-aminobutyryl)lysine (1976), Biochim. Biophys. Acta, 200, 466-474.
[Wilk 2004] Wilk, S. X-Arg dipeptidase (2004), Handbook of proteolytic enzymes (Barrett, A. J. , Rawlings, N. D. , Woessner, J. F. , eds. ) Academic Press, 1, 1017-1018.